C5x-C8y:*-*:C2y+C8y+O5x-C8y+C8y+O1a; C5x-C8y:*-*:C2y+C8y+O5x-C8y+C8y+O1a; C8y-C8x:C8y-*:C8x+C8y-C8x+C8y
KEGG reaction class RC02544 (atom-type changes at the reaction centre, the different atoms and the matched atoms)

## Substrate-product pairs
* Actinorhodin / DHKred-OH

## Reactions
* 2 DHKred-OH <=> Actinorhodin (R06697)
